Subunit: A2M
Organism: Homo sapiens

Complexes listed under this subunit:
A2M x2 [PDB, hu.MAP2; PDB:7o7s, PDB:7o7m, PDB:6tav, PDB:7o7l, PDB:7o7r, PDB:2p9r, PDB:7o7o, PDB:7o7p]